Osmoregulated periplasmic glucan (OPG) biosynthesis in Shewanella sp. (strain MR-7)

Class: Glycan metabolism

Member: Glucans biosynthesis protein G, gene opgG (Shewmr7_2148), UniProt Q0HUR9
  Location: Periplasm
  Function: Involved in the biosynthesis of osmoregulated periplasmic glucans (OPGs).
  Evidence for the pathway: by sequence model
Member: Glucans biosynthesis glucosyltransferase H, gene opgH (Shewmr7_2147), UniProt Q0HUS0, EC 2.4.1.-
  Location: Cell inner membrane; Multi-pass membrane protein
  Function: Involved in the biosynthesis of osmoregulated periplasmic glucans (OPGs).
  Evidence for the pathway: by sequence model
